Organism: Homo sapiens

Regulation collected from pathway and interaction resources:
1. Binding partners, no direction known: ETFB [HINT, IntAct; PMID 27499296, 33961781]

Intercellular roles and location: intracellular

Target: ETFRF1
Identifier: Q6IPR1
Protein name: Electron transfer flavoprotein regulatory factor 1